Putative secretin D (putative protein secretion protein for export D, gspD, UniProt P45758)

Organism: Escherichia coli K-12
Copies in the complex: 15

Reactions it takes part in:
Putative type II secretion system protein D => Putative secretin D

Function:
Involved in a type II secretion system (T2SS, formerly general secretion pathway, GSP) for the export of proteins.